(S)-3-Sulfolactate
KEGG compound C11499
Also called: (2S)-3-Sulfolactate

[Properties]
  Formula: C3H6O6S
  Exact mass: 169.9885
  Mol weight: 170.14

[Reactions]
  (S)-3-Sulfolactate + NAD+ <=> 3-Sulfopyruvate + NADH + H+ (R05693, EC 1.1.1.310)
  (S)-3-Sulfolactate + NADP+ <=> 3-Sulfopyruvate + NADPH + H+ (R05694)
  (2S)-3-Sulfolactaldehyde + NAD+ + H2O <=> (S)-3-Sulfolactate + NADH + H+ (R11677, EC 1.2.1.97)
  (2S)-3-Sulfolactaldehyde + NADP+ + H2O <=> (S)-3-Sulfolactate + NADPH + H+ (R11678, EC 1.2.1.97)

[Pathways]
  Cysteine and methionine metabolism (map00270)
  Sulfoquinovose metabolism (map00566)
  Metabolic pathways (map01100)

[Modules]
  Sulfoquinovose degradation, sulfoglycolytic Entner-Doudoroff pathway, sulfoquinovose => (S)-3-sulfolactate (M01050)

[Cross-references]
  PubChem: 13669
  ChEBI: 16712 61289
  NIKKAJI: J2.774.742F
